Pentobarbital
Mus musculus, Comparative Toxicogenomics Database, MeSH D010424

Pentobarbital results in increased expression of mRNA:
- Icam1, Il1b, Tnf (PMID 17414419)
- Cyp1a2 (PMID 10064569)
- Gabra4 (PMID 16733821)
- Gabrd (PMID 8848253)

Pentobarbital results in increased expression of protein:
- Il6, Tnf (PMID 17414419)
- Sumo1 (PMID 14500579)

Pentobarbital affects the expression of mRNA:
- Fos, Jun (PMID 9332719)

Pentobarbital results in decreased activity of protein:
- Jun (PMID 17545946)

Pentobarbital binds to protein:
- Nr1i3 (PMID 16828057)

Interactions in context:
- ABCB1A protein affects the susceptibility to [Pentobarbital co-treated with Cyclosporine] (PMID 17959987)
- ABCB1A protein affects the susceptibility to [Pentobarbital co-treated with Ketamine] (PMID 17959987)
- CNR1 protein affects the susceptibility to Pentobarbital (PMID 17442049)
- [Haloperidol results in increased expression of DRD2 protein] which results in decreased susceptibility to Pentobarbital (PMID 2945998)
- Pentobarbital inhibits the reaction [Pentylenetetrazole results in increased expression of FOS mRNA] (PMID 3037702)
- Pentobarbital promotes the reaction [gamma-Aminobutyric Acid results in increased activity of [GABRA1 protein binds to GABRB1 protein binds to GABRG2 protein]] (PMID 1712603)
- GABRA2 protein affects the susceptibility to Pentobarbital (PMID 18313124)
- GABRD protein affects the susceptibility to Pentobarbital (PMID 15201633)
- GRIA2 protein affects the susceptibility to Pentobarbital (PMID 10551584)
- GRIN2A protein affects the susceptibility to Pentobarbital (PMID 15731593)
- Pentobarbital inhibits the reaction [Lipopolysaccharides results in increased activity of JUN protein] (PMID 17545946)
- MED1 protein affects the localization of [Pentobarbital binds to NR1I3 protein] (PMID 16828057)
- NPY1R protein affects the reaction [NPY protein results in increased susceptibility to Pentobarbital] (PMID 11454027)
- NPY protein results in increased susceptibility to Pentobarbital (PMID 11454027)
- NPY1R protein results in increased susceptibility to Pentobarbital (PMID 11454027)
- PBW1 gene affects the susceptibility to Pentobarbital deficiency (PMID 11529278)
- POR protein affects the susceptibility to Pentobarbital (PMID 15328377)
- POR protein results in increased export of Pentobarbital (PMID 12697746)
- POR protein results in increased metabolism of Pentobarbital (PMID 12566435, 12697746)
- Chorionic Gonadotropin inhibits the reaction [Pentobarbital results in increased expression of SUMO1 protein] (PMID 14500579)
- Pentobarbital inhibits the reaction [Gonadotropins results in decreased expression of SUMO1 protein] (PMID 14500579)
- Pentobarbital inhibits the reaction [Lipopolysaccharides results in increased expression of TNF mRNA] (PMID 17545946)
- Pentobarbital inhibits the reaction [Lipopolysaccharides results in increased secretion of TNF protein] (PMID 17545946)
- UPP1 protein affects the susceptibility to Pentobarbital (PMID 15772079)
- [UPP1 protein results in increased metabolism of Uridine] which affects the susceptibility to Pentobarbital (PMID 15772079)

Effects on cell and tissue processes:
- [BMAL1 gene mutant form results in decreased regulation of circadian rhythm] which results in increased susceptibility to Pentobarbital (PMID 25238856)
- [CLOCK gene mutant form results in decreased regulation of circadian rhythm] which results in increased susceptibility to Pentobarbital, in Liver (PMID 25238856)
- AM 251 inhibits the reaction [Dronabinol promotes the reaction [Pentobarbital results in increased sleep]] (PMID 30636988)
- BMAL1 gene mutant form promotes the reaction [Pentobarbital results in increased sleep] (PMID 25238856)
- Cannabidiol promotes the reaction [Pentobarbital results in increased sleep] (PMID 30636988)
- CLOCK gene mutant form promotes the reaction [Pentobarbital results in increased sleep], in Liver (PMID 25238856)
- Dronabinol promotes the reaction [Pentobarbital results in increased sleep] (PMID 30636988)
- Pentobarbital results in increased sleep (PMID 25238856, 30636988)
- Rimonabant inhibits the reaction [Dronabinol promotes the reaction [Pentobarbital results in increased sleep]] (PMID 30636988)
